A KEGG ortholog group

Pathways
Homologous recombination (map03440)

Functional classification
KEGG Orthology (KO) > Brite Hierarchies > Protein families: genetic information processing > DNA repair and recombination proteins
DNA repair and recombination proteins > Eukaryotic type > DSBR (double strand breaks repair) > HR (homologous recombination) > SMC5-SMC6 complex

The ortholog described above: non-structural maintenance of chromosomes element 4
KEGG ortholog K22825
Symbol: NSMCE4, NSE4

Genes in model organisms
Homo sapiens (human): NSMCE4A
Mus musculus (house mouse): Nsmce4a
Drosophila melanogaster (fruit fly): Nse4
Saccharomyces cerevisiae (budding yeast): NSE4
Arabidopsis thaliana (thale cress): AT1G51130, AT3G20760
Rattus norvegicus (rat): Nsmce4a
Danio rerio (zebrafish): nsmce4a
Schizosaccharomyces pombe (fission yeast): nse4

Cross-references
COG: COG5125

References
Hu B et al. Qri2/Nse4, a component of the essential Smc5/6 DNA repair complex. Mol Microbiol 55:1735-50 (2005) doi:10.1111/j.1365-2958.2005.04531.x
